Reaction class: C1b-C2a:S2a-*:O1a-O0
KEGG reaction class RC01707 (atom-type changes at the reaction centre, the different atoms and the matched atoms)

## Substrate-product pairs
  Formaldehyde / S-(Hydroxymethyl)glutathione
  Formaldehyde / S-(Hydroxymethyl)mycothiol

## Reactions
  Glutathione + Formaldehyde <=> S-(Hydroxymethyl)glutathione (R06982)
  Formaldehyde + Mycothiol <=> S-(Hydroxymethyl)mycothiol (R10302)

## Pathways
  Methane metabolism (rn00680)
  Metabolic pathways (rn01100)
  Microbial metabolism in diverse environments (rn01120)

## Orthologs
  S-(hydroxymethyl)glutathione synthase [EC:4.4.1.22] (K03396)
